Genome-scale metabolic model of Staphylococcus epidermidis ATCC 12228 (BioModels MODEL2012220002): sep00500
Organism: Staphylococcus epidermidis ATCC 12228
11 reactions and 13 genes.

1. D-glucose transport via PEP:Pyr PTS
   Phosphoenolpyruvate [cytosol] + D-Glucose [extracellular space] → D-Glucose 6-phosphate [cytosol] + Pyruvate [cytosol]
   Genes: (NP_764336.1 and NP_764337.1) or (NP_764670.1 and NP_765657.1)

2. Glucose-6-phosphate isomerase, EC 5.3.1.9
   D-Glucose 6-phosphate ⇌ D-Fructose 6-phosphate  (cytosol)
   Genes: NP_764213.1

3. Alpha glucosidase, EC 3.2.1.20
   H2O + Maltose → 2 D-Glucose  (cytosol)
   Genes: NP_764746.1

4. Hexokinase (D-glucose:ATP), EC 2.7.1.1, 2.7.1.2
   ATP + D-Glucose → ADP + D-Glucose 6-phosphate + H+  (cytosol)
   Genes: NP_764788.1

5. Maltose transport via PEP:Pyr PTS
   Phosphoenolpyruvate [cytosol] + Maltose [extracellular space] → Maltose 6'-phosphate [cytosol] + Pyruvate [cytosol]
   Genes: NP_764336.1 and NP_764337.1 and NP_765452.1

6. Phosphomannomutase, EC 5.4.2.8
   D-Mannose 1-phosphate ⇌ D-Mannose 6-phosphate  (cytosol)
   Genes: NP_765597.1

7. Raffinose hydrolyzing enzyme, EC 3.2.1.26
   H2O + Raffinose → D-Fructose + Melibiose  (cytosol)
   Genes: NP_765195.1

8. Hexokinase (D-fructose:ATP), EC 2.7.1.1, 2.7.1.4
   ATP + D-Fructose → ADP + D-Fructose 6-phosphate + H+  (cytosol)
   Genes: NP_765194.1

9. Sucrose transport via PEP:Pyr PTS
   Phosphoenolpyruvate [cytosol] + Sucrose [extracellular space] → Pyruvate [cytosol] + Sucrose 6-phosphate [cytosol]
   Genes: NP_765514.1 or (NP_764336.1 and NP_764337.1) or (NP_764336.1 and NP_764337.1 and NP_765445.1)

10. Beta-fructofuranosidase, EC 3.2.1.26
   H2O + Sucrose 6-phosphate → D-Fructose + D-Glucose 6-phosphate  (cytosol)
   Genes: NP_765195.1

11. Sucrose hydrolyzing enzyme, EC 2.4.1.10, 2.4.1.4, 2.4.1.9, 3.2.1.10, 3.2.1.20, 3.2.1.26, 3.2.1.48
   H2O + Sucrose → D-Fructose + D-Glucose  (cytosol)
   Genes: NP_765195.1